EC 4.2.3.87: alpha-guaiene synthase

Class: Lyases (EC 4.-.-.-) > Carbon-oxygen lyases (EC 4.2.-.-) > Acting on phosphates (EC 4.2.3.-)
Reaction catalysed:
- (2E,6E)-farnesyl diphosphate = alpha-guaiene + diphosphate
Rhea reactions: (2E,6E)-farnesyl diphosphate = alpha-guaiene + diphosphate (RHEA:31807)
Comments:
- The enzyme from Pogostemon cablin gives 13% alpha-guaiene as well as 37% (-)-patchoulol (see EC 4.2.3.70), 13% delta-guaiene (see EC 4.2.3.93), and traces of at least ten other sesquiterpenoids.
- In Aquilaria crassna three clones of the enzyme gave about 80% delta-guaiene and 20% alpha-guaiene, with traces of alpha-humulene.
- A fourth clone gave 54% delta-guaiene and 45% alpha-guaiene.
Cofactors recorded on its proteins: Mg(2+) (4), Mn(2+) (1)
Pathways recorded on its proteins:
- Secondary metabolite biosynthesis; terpenoid biosynthesis (4)

Swiss-Prot proteins (4 in 2 organisms):
- Aquilaria crassna (Eagle wood): C2 (D0VMR6), C3 (D0VMR7), C4 (D0VMR8)
- Pogostemon cablin (Patchouli) (Mentha cablin): Q49SP3
